Pathway figure: Contribution of Epithelial and Gut Microbiome Inflammatory Biomarkers to the Improvement of Colorectal Cancer Patients’ Stratification
Paper: Contribution of Epithelial and Gut Microbiome Inflammatory Biomarkers to the Improvement of Colorectal Cancer Patients’ Stratification. Elena Ionica, et al. Front Oncol. 2021;11:811486. PMC8859258, F2
Text mining of the figure suggests these Homo sapiens genes: GRB2, MT-CO2, MT-CO1, MDM2, APC

Caption: Functional activities of β-catenin. (1) activation of the APC; (2) involvement of the APC in the E-catenin unit (ECCU); (3) activation of the β-catenin degradation site at the C-terminal end of the APC; (4) binding of the APC to the filaments of tubulin; (5) binding of APC to DLG/EB1 proteins. When β-catenin accumulates in the cytosol, the Wnt signalling pathway is inhibited and GSK3β signalling pathway is activated. Active GSK3β simultaneously phosphorylates β-catenin and APC, which it also activates. The APC phosphorylation is possible only if Axin protein is included in the β-catenin-GSK3β-APC assembly also. Once activated, the APC protein is capable to bind free cytoplasmatic β-catenin. APC, “adenomatous polyposis coli”; GSH3β, glycogen synthase kinase 3β; DLG and EB1, tumor suppressor proteins; CRD, cysteine-rich domain; Frzb, Frizzby protein; Frizzled, Wnt protein receptor; Dsh, Dishevelled protein; DLG, protein “human large disc”; EB1, protein EB1. Figure created in Biorender.com.
